A biosynthetic gene cluster
Organism: Pseudomonas chlororaphis (NCBI taxon 587753)
Biosynthetic class: NRPS, Type I (thioesterases SDT00328.1 (Type I); release by claisen condensation)
Locus: LT629761, positions 4654198-4672529. Evidence linking the locus to the compound: Knock-out studies [doi:10.1002/anie.202206106]; Correlation of genomic and metabolomic data [doi:10.1002/anie.202206106]
Annotation: completeness complete, quality questionable.

Annotated genes
- SDT00223.1: amino acid adenylation domain-containing protein

References: doi:10.1002/anie.202206106, doi:10.1038/s41557-022-00923-2

This cluster makes benzobactin A, benzobactin B, benzobactin C, benzobactin-628 and 1 more (MIBiG BGC0003225).

Compounds
- benzobactin A: C₁₀H₂₀N₃O₉, 422.1200 Da; SMILES C1C=CC2OC(=C)C(=O)NC=2C=1C(=O)OCC(N)(CO)C(=O)NC(C(=O)O)(CO)CO; bioactivity: Cytotoxic; structure evidence: Mass spectrometry [doi:10.1002/anie.202206106]
- benzobactin B: C₁₄H₁₃N₂O₆, 305.0800 Da; SMILES C1=C=C=C2OC(=C)C(NC=2=C=1C(=O)OCC(CO)(N)C(=O)O)=O; structure evidence: Mass spectrometry [doi:10.1002/anie.202206106]
- benzobactin C: C₂₈H₂₅N₄O₁₂, 609.1500 Da; SMILES C1C=CC2OC(=C)C(=O)NC=2C=1C(=O)OCC(N)(CO)C(=O)NC(C(=O)O)(CO)COC(O)C1C=CC=C2OC(=C)C(=O)NC=12; structure evidence: Mass spectrometry [doi:10.1002/anie.202206106]
- benzobactin-628: C₂₈H₂₈N₄O₁₃; structure evidence: Mass spectrometry [doi:10.1002/anie.202206106]
- benzobactin-1021: C₅₆H₃₆N₈O₁₂; structure evidence: Mass spectrometry [doi:10.1002/anie.202206106]